gabbr1b (ZFIN:ZDB-GENE-060503-5)
Organism: Danio rerio
Type: Gene Ontology causal activity model

Annotated activities:
- gabbr1b acts causally upstream of or within behavioral response to nicotine [mutant phenotype: PMID 19858493]